ZEB2: innate immunity interactions
Curated in InnateDB. Organism: Homo sapiens.

- CDH1 interacts with ZEB2 (transcriptional regulation; CDH1 dna). affinity chromatography technology, kidney cell line, PMID 11430829
- ZEB2 interacts with ELAVL1 (physical association; ZEB2 rna). anti bait coimmunoprecipitation, epithelial cell, cervical cancer cell line, PMID 19322201
- ZEB2 interacts with MIR30E (transcriptional regulation; ZEB2 rna). enzymatic study, anaplastic thyroid cancer cell, PMID 20498632